Chloroquine (part 2 of 5)
Homo sapiens, Comparative Toxicogenomics Database, MeSH D002738

- [Chloroquine co-treated with Clozapine] results in increased secretion of GPT protein (PMID 36482696)
- Chloroquine inhibits the reaction [Antimony results in decreased expression of GPX4 protein] (PMID 38097005)
- Chloroquine inhibits the reaction [bisphenol A results in decreased expression of GPX4 protein] (PMID 38103660, 38326183)
- Chloroquine inhibits the reaction [Particulate Matter results in decreased expression of GPX4 protein] (PMID 36700298)
- Chloroquine promotes the reaction [[lipopolysaccharide, Escherichia coli O111 B4 co-treated with sodium arsenite] results in increased expression of and results in increased cleavage of GSDMD protein] (PMID 34920032)
- Chloroquine inhibits the reaction [Butyric Acid results in decreased expression of HIF1A protein] (PMID 39241941)
- LAMP2 protein alternative form affects the reaction [[quizartinib co-treated with spautin-1 co-treated with Chloroquine] results in increased transport of and affects the localization of HK2 protein] (PMID 30821613)
- [quizartinib co-treated with spautin-1 co-treated with Chloroquine] results in increased transport of and affects the localization of HK2 protein (PMID 30821613)
- HMBS mutant form results in increased susceptibility to Chloroquine (PMID 8772850)
- Chloroquine inhibits the reaction [CPG-oligonucleotide results in increased expression of HSPA1B protein] (PMID 17046822)
- [quizartinib co-treated with spautin-1 co-treated with Chloroquine] results in increased transport of and affects the localization of HSPA8 protein alternative form (PMID 30821613)
- Chloroquine inhibits the reaction [Resveratrol inhibits the reaction [TNF protein results in increased expression of ICAM1 protein]] (PMID 24145604)
- [Chloroquine co-treated with Ionomycin co-treated with Tetradecanoylphorbol Acetate] results in decreased expression of IFNG mRNA (PMID 29594315)
- [Chloroquine co-treated with Berberine] results in decreased expression of IGF2BP3 protein (PMID 36822301)
- Chloroquine promotes the reaction [[lipopolysaccharide, Escherichia coli O111 B4 co-treated with sodium arsenite] results in increased expression of IL18 protein] (PMID 34920032)
- Chloroquine inhibits the reaction [Rifampin inhibits the reaction [Rotenone results in increased expression of IL1B mRNA]] (PMID 31648047)
- Chloroquine inhibits the reaction [Uric Acid results in increased secretion of IL1B protein] (PMID 21051542)
- Chloroquine promotes the reaction [[lipopolysaccharide, Escherichia coli O111 B4 co-treated with sodium arsenite] results in increased expression of IL1B protein] (PMID 34920032)
- [Chloroquine co-treated with Ionomycin co-treated with Tetradecanoylphorbol Acetate] results in decreased expression of IL2 mRNA (PMID 29594315)
- Chloroquine inhibits the reaction [Lipopolysaccharides results in increased secretion of IL6 protein] (PMID 9002011)
- Chloroquine inhibits the reaction [Rifampin inhibits the reaction [Rotenone results in increased expression of IL6 mRNA]] (PMID 31648047)
- [benzyloxycarbonyl-valyl-alanyl-aspartic acid analog co-treated with Chloroquine] inhibits the reaction [Tretinoin affects the localization of ITGAM protein] (PMID 29743969)
- Chloroquine inhibits the reaction [Tretinoin affects the localization of ITGAM protein] (PMID 29743969)
- LAMP2 protein alternative form affects the reaction [[quizartinib co-treated with spautin-1 co-treated with Chloroquine] results in increased transport of and affects the localization of LAMP2 protein] (PMID 30821613)
- LAMP2 protein alternative form affects the reaction [[quizartinib co-treated with spautin-1 co-treated with Chloroquine] results in increased transport of and affects the localization of NFKBIA protein] (PMID 30821613)
- [quizartinib co-treated with spautin-1 co-treated with Chloroquine] results in increased transport of and affects the localization of LAMP2 protein (PMID 30821613)
- [quizartinib co-treated with spautin-1 co-treated with Chloroquine] results in increased transport of and affects the localization of LAMP2 protein alternative form (PMID 30821613)
- LAT2 protein results in increased susceptibility to Chloroquine (PMID 32587277)
- Chloroquine inhibits the reaction [hydroquinone results in increased degradation of MAP1LC3A protein] (PMID 35302183)
- [4-nitrochalcone co-treated with Chloroquine] results in increased lipidation of MAP1LC3B protein (PMID 37939893)
- bafilomycin A1 inhibits the reaction [Chloroquine results in increased lipidation of MAP1LC3B protein] (PMID 23880069)
- Chloroquine affects the reaction [dorsomorphin results in increased lipidation of MAP1LC3B protein] (PMID 31900833)
- Chloroquine affects the reaction [NDRG1 protein affects the lipidation of MAP1LC3B protein] (PMID 28906492)
- [Chloroquine co-treated with aumolertinib] results in increased lipidation of MAP1LC3B protein (PMID 34219533)
- [Chloroquine co-treated with Clozapine] results in increased lipidation of MAP1LC3B protein (PMID 36482696)
- [Chloroquine co-treated with flavokawain B] results in increased expression of MAP1LC3B protein modified form (PMID 30025493)
- [Chloroquine co-treated with Oxygen deficiency] results in increased lipidation of MAP1LC3B protein (PMID 33203845)
- [Chloroquine co-treated with TNF protein] results in increased expression of MAP1LC3B protein alternative form (PMID 24145604)
- Chloroquine inhibits the reaction [cordycepin results in increased expression of MAP1LC3B mRNA] (PMID 36299321)
- Chloroquine inhibits the reaction [ovatodiolide results in increased lipidation of MAP1LC3B protein] (PMID 38000454)
- Chloroquine promotes the reaction [1-Methyl-4-phenylpyridinium results in increased lipidation of and results in increased localization of MAP1LC3B protein] (PMID 36078115)
- Chloroquine promotes the reaction [4-(6-bromo-1,3-benzodioxol-5-yl)-3a,4,5,9b-3H-cyclopenta(c)quinoline affects the localization of MAP1LC3B protein] (PMID 24161432)
- Chloroquine promotes the reaction [ABBV-744 results in increased expression of and results in increased lipidation of MAP1LC3B protein] (PMID 37769529)
- Chloroquine promotes the reaction [ABBV-744 results in increased lipidation of MAP1LC3B protein] (PMID 37769529)
- Chloroquine promotes the reaction [[Antimony Potassium Tartrate results in increased abundance of Antimony] which results in increased lipidation of MAP1LC3B protein] (PMID 39954839)
- Chloroquine promotes the reaction [Arsenic Trioxide results in increased expression of MAP1LC3B protein] (PMID 30237538, 30338810)
- Chloroquine promotes the reaction [bisphenol A results in increased lipidation of MAP1LC3B protein] (PMID 38326183)
- Chloroquine promotes the reaction [Ethanol results in increased expression of MAP1LC3B protein] (PMID 24095927)
- Chloroquine promotes the reaction [[ferric ammonium citrate results in increased abundance of Iron] which results in increased lipidation of MAP1LC3B protein] (PMID 34826546)
- Chloroquine promotes the reaction [flavokawain B results in increased expression of MAP1LC3B protein modified form] (PMID 30025493)
- Chloroquine promotes the reaction [fosbretabulin results in increased lipidation of MAP1LC3B protein] (PMID 28906492)
- Chloroquine promotes the reaction [hydroquinone results in increased lipidation of MAP1LC3B protein] (PMID 37148176)
- Chloroquine promotes the reaction [olaparib promotes the reaction [[ferric ammonium citrate results in increased abundance of Iron] which results in increased lipidation of MAP1LC3B protein]] (PMID 34826546)
- Chloroquine promotes the reaction [palmitoyl glycerol results in increased lipidation of MAP1LC3B protein] (PMID 37466199)
- Chloroquine promotes the reaction [pectolinarigenin results in increased lipidation of MAP1LC3B protein] (PMID 37393350)
- Chloroquine promotes the reaction [Rifampin results in increased lipidation of MAP1LC3B protein] (PMID 31648047)
- Chloroquine promotes the reaction [SC-66 compound results in increased lipidation of MAP1LC3B protein] (PMID 37741534)
- Chloroquine promotes the reaction [sepantronium results in increased lipidation of MAP1LC3B protein] (PMID 31837377)
- Chloroquine promotes the reaction [[Simvastatin co-treated with Metformin] results in increased expression of MAP1LC3B protein modified form] (PMID 25412314)
- Chloroquine promotes the reaction [sodium arsenite results in increased lipidation of MAP1LC3B protein] (PMID 36958258, 38734222)
- Chloroquine promotes the reaction [[TNF protein co-treated with Resveratrol] results in increased expression of MAP1LC3B protein alternative form] (PMID 24145604)
- Chloroquine promotes the reaction [TNF protein results in increased expression of and results in increased lipidation of MAP1LC3B protein] (PMID 33609687)
- Chloroquine results in increased expression of and results in increased lipidation of MAP1LC3B protein (PMID 33609687)
- Chloroquine results in increased lipidation of and results in increased cleavage of MAP1LC3B protein (PMID 28722353)
- cryptotanshinone promotes the reaction [Chloroquine results in increased expression of MAP1LC3B protein] (PMID 28600121)
- Hydrogen Peroxide inhibits the reaction [Chloroquine promotes the reaction [[ferric ammonium citrate results in increased abundance of Iron] which results in increased lipidation of MAP1LC3B protein]] (PMID 34826546)
- NDRG1 protein affects the reaction [Chloroquine results in increased lipidation of MAP1LC3B protein] (PMID 28906492)
- NOD2 protein affects the reaction [Chloroquine results in increased lipidation of MAP1LC3B protein] (PMID 23880069)
- olaparib promotes the reaction [Chloroquine promotes the reaction [[ferric ammonium citrate results in increased abundance of Iron] which results in increased lipidation of MAP1LC3B protein]] (PMID 34826546)
- olaparib promotes the reaction [Chloroquine results in increased lipidation of MAP1LC3B protein] (PMID 34826546)
- Paraquat inhibits the reaction [Chloroquine results in increased expression of MAP1LC3B protein modified form] (PMID 26409479)
- PARP1 protein affects the reaction [Chloroquine promotes the reaction [[ferric ammonium citrate results in increased abundance of Iron] which results in increased lipidation of MAP1LC3B protein]] (PMID 34826546)
- pectolinarigenin promotes the reaction [Chloroquine results in increased lipidation of MAP1LC3B protein] (PMID 37393350)
- TNF protein promotes the reaction [Chloroquine results in increased expression of and results in increased lipidation of MAP1LC3B protein] (PMID 33609687)
- Chloroquine inhibits the reaction [hydroquinone results in increased phosphorylation of MAPK14 protein] (PMID 35302183)
- Chloroquine inhibits the reaction [Rifampin inhibits the reaction [Rotenone results in increased phosphorylation of MAPK8 protein]] (PMID 31648047)
- Chloroquine promotes the reaction [Rotenone results in increased phosphorylation of MAPK8 protein] (PMID 31648047)
- Chloroquine inhibits the reaction [Sertraline results in decreased expression of and results in decreased cleavage of MAPT protein] (PMID 33124469)
- Chloroquine promotes the reaction [usnic acid results in decreased expression of MCL1 protein] (PMID 25078063)
- Chloroquine inhibits the reaction [[WEHI-539 co-treated with venetoclax] results in decreased expression of MCP1 protein] (PMID 35561756)
- [Carboplatin co-treated with Chloroquine] results in increased expression of MIR155 mRNA (PMID 27692344)
- [Chloroquine co-treated with flavokawain B] results in decreased expression of MKI67 protein (PMID 30025493)
- Oxygen deficiency promotes the reaction [Chloroquine results in increased expression of MMP13 mRNA] (PMID 24273604)
- TLR9 protein promotes the reaction [Oxygen deficiency promotes the reaction [Chloroquine results in increased expression of MMP13 mRNA]] (PMID 24273604)
- Chloroquine inhibits the reaction [cordycepin results in decreased activity of MMP2 protein] (PMID 36299321)
- Chloroquine inhibits the reaction [cordycepin results in decreased expression of MMP2 mRNA] (PMID 36299321)
- Sirolimus inhibits the reaction [Chloroquine results in decreased expression of MMP2 protein] (PMID 34278709)
- Chloroquine inhibits the reaction [Artesunate results in decreased expression of MMP9 mRNA] (PMID 30551460)
- Chloroquine inhibits the reaction [Resveratrol inhibits the reaction [TNF protein results in increased expression of MMP9 protein]] (PMID 24145604)
- Oxygen deficiency inhibits the reaction [Chloroquine results in decreased expression of MMP9 mRNA] (PMID 24273604)
- Chloroquine inhibits the reaction [1-Methyl-4-phenylpyridinium results in decreased expression of MTERF3 protein] (PMID 35904214)
- Chloroquine inhibits the reaction [Cycloheximide results in decreased expression of MTERF3 protein] (PMID 35904214)
- Chloroquine inhibits the reaction [formosanin C results in decreased phosphorylation of MTOR protein] (PMID 27180204)
- [benzyloxycarbonylleucyl-leucyl-leucine aldehyde co-treated with Chloroquine] results in increased expression of MTTP protein (PMID 34516972)
- Chloroquine affects the reaction [NACC1 affects the susceptibility to Cisplatin] (PMID 21743489)
- Chloroquine affects the reaction [[PRKD2 protein affects the susceptibility to erastin] which affects the expression of NCOA4 protein] (PMID 37951334)
- Chloroquine inhibits the reaction [Artesunate results in decreased expression of NCOA4 mRNA] (PMID 30551460)
- Chloroquine inhibits the reaction [Particulate Matter results in increased expression of NCOA4 protein] (PMID 36700298)
- Chloroquine inhibits the reaction [Cycloheximide results in decreased expression of NDRG1 protein] (PMID 28906492)
- Chloroquine promotes the reaction [fosbretabulin results in increased expression of NDRG1 protein] (PMID 28906492)
- NDRG1 protein affects the reaction [Chloroquine promotes the reaction [fosbretabulin results in increased cleavage of PARP1 protein]] (PMID 28906492)
- NDRG1 protein affects the reaction [Chloroquine results in increased cleavage of PARP1 protein] (PMID 28906492)
- NDRG1 protein affects the susceptibility to [fosbretabulin co-treated with Chloroquine] (PMID 28906492)
- Chloroquine inhibits the reaction [Bortezomib results in increased degradation of NFKBIA protein] (PMID 24085292)
- [quizartinib co-treated with spautin-1 co-treated with Chloroquine] results in increased transport of and affects the localization of NFKBIA protein (PMID 30821613)
- [Fluorouracil co-treated with Chloroquine] results in increased expression of NOTCH1 protein (PMID 29917191)
- Chloroquine binds to and results in decreased activity of NQO2 protein (PMID 15078100)
- Chloroquine binds to and results in increased activity of NR4A2 protein (PMID 31175960)
- Arsenic Trioxide promotes the reaction [Chloroquine results in increased cleavage of PARP1 protein] (PMID 30338810)
- [Chloroquine co-treated with 3-methyladenine] results in increased cleavage of PARP1 protein (PMID 30025493)
- Chloroquine inhibits the reaction [betulin results in increased cleavage of PARP1 protein] (PMID 32190974)
- Chloroquine inhibits the reaction [Cadmium results in increased cleavage of PARP1 protein] (PMID 30985881)
- Chloroquine promotes the reaction [[Cysteine Proteinase Inhibitors results in decreased activity of USP8 protein] which results in increased cleavage of PARP1 protein] (PMID 35022897)
- Chloroquine promotes the reaction [fosbretabulin results in increased cleavage of PARP1 protein] (PMID 28906492)
- Chloroquine promotes the reaction [SC-66 compound results in increased cleavage of PARP1 protein] (PMID 37741534)
- Chloroquine promotes the reaction [sodium arsenite results in increased activity of PARP1 protein] (PMID 36958258)
- [Cysteine Proteinase Inhibitors results in decreased activity of USP8 protein] promotes the reaction [Chloroquine results in increased cleavage of PARP1 protein] (PMID 35022897)
- Chloroquine inhibits the reaction [[WEHI-539 co-treated with venetoclax] results in increased expression of PMAIP1 protein] (PMID 35561756)
- Chloroquine inhibits the reaction [hydroquinone results in increased expression of PPP2CA protein] (PMID 35302183)
- Chloroquine analog binds to and results in decreased activity of PPT1 protein (PMID 30442709)
- Chloroquine binds to and results in decreased activity of PPT1 protein (PMID 30442709)
- Chloroquine inhibits the reaction [bisphenol A results in increased expression of PTGS2 protein] (PMID 38103660, 38326183)
- Chloroquine inhibits the reaction [Particulate Matter results in increased expression of PTGS2 protein] (PMID 36700298)
- Chloroquine inhibits the reaction [Resveratrol inhibits the reaction [TNF protein results in increased expression of PTGS2 protein]] (PMID 24145604)
- Acetylcysteine inhibits the reaction [Chloroquine results in increased activity of RELA protein] (PMID 15139008)
- diphenyliodonium inhibits the reaction [Chloroquine results in increased activity of RELA protein] (PMID 15139008)
- Chloroquine inhibits the reaction [[Dexamethasone co-treated with ascorbate-2-phosphate co-treated with beta-glycerophosphoric acid] results in increased expression of RUNX2 mRNA] (PMID 23111315)
- Chloroquine inhibits the reaction [Poly I-C results in increased expression of SERPINE1 mRNA] (PMID 30341573)
- Chloroquine inhibits the reaction [Poly I-C results in increased expression of SERPINE1 protein] (PMID 30341573)
- Chloroquine inhibits the reaction [hydroquinone results in decreased expression of SIRT3 mRNA] (PMID 35302183)
- Chloroquine inhibits the reaction [hydroquinone results in decreased expression of SIRT3 protein] (PMID 35302183)
- Chloroquine inhibits the reaction [SLC19A3 protein results in increased uptake of Metformin] (PMID 26528626)
- Chloroquine inhibits the reaction [SLC19A3 protein results in increased uptake of Thiamine] (PMID 26528626)
- Chloroquine inhibits the reaction [SLC22A1 protein results in increased uptake of 1-Methyl-4-phenylpyridinium] (PMID 27504015)
- Chloroquine inhibits the reaction [SLC22A2 protein results in increased uptake of 1-Methyl-4-phenylpyridinium] (PMID 27504015)
- Chloroquine inhibits the reaction [Particulate Matter results in decreased expression of SLC7A11 protein] (PMID 36700298)
- Chloroquine inhibits the reaction [SLCO1A2 protein results in increased uptake of estrone sulfate] (PMID 27504015)
- Chloroquine inhibits the reaction [SLCO1B1 protein results in increased import of estradiol-17 beta-glucuronide] (PMID 26750564)
- Chloroquine inhibits the reaction [SLCO1B1 protein results in increased import of pitavastatin] (PMID 26750564)
- Chloroquine results in increased expression of and results in decreased degradation of SLCO1B1 protein (PMID 26750564)
- oxyphylla A inhibits the reaction [Chloroquine results in increased expression of SNCA protein mutant form] (PMID 32489702)
- Chloroquine inhibits the reaction [[WEHI-539 co-treated with venetoclax] results in increased expression of SP1 protein] (PMID 35561756)
- [Chloroquine co-treated with Acetylcysteine] results in increased expression of SQSTM1 mRNA (PMID 39701484)
- [Chloroquine co-treated with Oxygen deficiency] results in increased expression of SQSTM1 protein (PMID 33203845)
- Chloroquine inhibits the reaction [1-Methyl-4-phenylpyridinium results in decreased expression of SQSTM1 protein] (PMID 36078115)
- Chloroquine inhibits the reaction [ABBV-744 results in decreased expression of SQSTM1 protein] (PMID 37769529)
- Chloroquine inhibits the reaction [Arsenic Trioxide results in decreased expression of SQSTM1 protein] (PMID 30237538)
- Chloroquine inhibits the reaction [Artesunate results in decreased expression of SQSTM1 protein] (PMID 30551460)
- Chloroquine inhibits the reaction [bisphenol A results in decreased expression of SQSTM1 protein] (PMID 38326183)
- Chloroquine inhibits the reaction [Cisplatin results in decreased expression of SQSTM1 protein] (PMID 30550853)
- Chloroquine inhibits the reaction [cryptotanshinone results in decreased expression of SQSTM1 protein] (PMID 28600121)
- Chloroquine inhibits the reaction [dactolisib results in decreased expression of SQSTM1 protein] (PMID 23651616)
- Chloroquine inhibits the reaction [decabromobiphenyl ether results in decreased expression of SQSTM1 protein] (PMID 37330034)
- Chloroquine inhibits the reaction [doramectin results in decreased expression of SQSTM1 protein] (PMID 35137919)
- Chloroquine inhibits the reaction [dorsomorphin results in decreased expression of SQSTM1 protein] (PMID 31900833)
- Chloroquine inhibits the reaction [Doxorubicin results in increased degradation of SQSTM1 protein] (PMID 22927544)
- Chloroquine inhibits the reaction [formosanin C results in decreased expression of SQSTM1 protein] (PMID 27180204)
- Chloroquine inhibits the reaction [fosbretabulin results in decreased expression of SQSTM1 protein] (PMID 28906492)
- Chloroquine inhibits the reaction [hydroquinone results in increased degradation of SQSTM1 protein] (PMID 35302183)
- Chloroquine inhibits the reaction [nuciferine results in decreased expression of SQSTM1 protein] (PMID 35755273)
- Chloroquine inhibits the reaction [Resveratrol results in increased degradation of SQSTM1 protein] (PMID 25943029)
- Chloroquine inhibits the reaction [SC-66 compound results in decreased expression of SQSTM1 protein] (PMID 37741534)
- Chloroquine inhibits the reaction [sepantronium results in decreased expression of SQSTM1 protein] (PMID 31837377)
- Chloroquine inhibits the reaction [[Simvastatin co-treated with Metformin] results in decreased expression of SQSTM1 protein] (PMID 25412314)
- Chloroquine inhibits the reaction [Sorafenib results in decreased expression of SQSTM1 protein] (PMID 21858812)
- Chloroquine inhibits the reaction [[THRA protein co-treated with Triiodothyronine] results in decreased expression of SQSTM1 protein] (PMID 24262987)
- Chloroquine inhibits the reaction [[venetoclax co-treated with WEHI-539] results in decreased expression of SQSTM1 protein] (PMID 35561756)
- Chloroquine promotes the reaction [alpha-Chlorohydrin results in increased expression of SQSTM1 protein] (PMID 32702505)
- Chloroquine promotes the reaction [Arsenic Trioxide results in increased expression of SQSTM1 protein] (PMID 30338810)
- Chloroquine promotes the reaction [lead acetate results in increased expression of SQSTM1 protein] (PMID 34842334)
- Chloroquine promotes the reaction [N-(1,3-dimethylbutyl)-N'-phenyl-1,4-phenylenediamine results in increased expression of SQSTM1 protein] (PMID 39983890)
- Chloroquine promotes the reaction [N-Methyl-3,4-methylenedioxyamphetamine results in increased expression of SQSTM1 protein] (PMID 32186374)
- Chloroquine promotes the reaction [ovatodiolide results in increased expression of SQSTM1 protein] (PMID 38000454)
- Chloroquine promotes the reaction [pectolinarigenin results in increased expression of SQSTM1 protein] (PMID 37393350)
- Chloroquine promotes the reaction [sodium arsenite results in increased expression of SQSTM1 protein] (PMID 36958258)
- Chloroquine promotes the reaction [TRIM44 protein promotes the reaction [SQSTM1 protein binds to SQSTM1 protein]] (PMID 39152142)
- pectolinarigenin promotes the reaction [Chloroquine results in increased expression of SQSTM1 protein] (PMID 37393350)
- Chloroquine promotes the reaction [VCP protein mutant form results in increased expression of TARDBP protein] (PMID 25884947)
- Chloroquine inhibits the reaction [dorsomorphin results in decreased expression of TET2 mRNA] (PMID 31900833)
- Chloroquine inhibits the reaction [dorsomorphin results in decreased expression of TET2 protein] (PMID 31900833)
- Chloroquine inhibits the reaction [Artesunate results in increased expression of TIMP1 mRNA] (PMID 30551460)
- Chloroquine inhibits the reaction [Poly I-C results in increased activity of TLR3 protein] (PMID 21398612)
- Chloroquine inhibits the reaction [CpG ODN 2006 results in increased activity of TLR9 protein] (PMID 21398612)
- Chloroquine inhibits the reaction [CpG ODN 2395 results in increased activity of TLR9 protein] (PMID 21398612)
- Chloroquine inhibits the reaction [Oxygen deficiency results in increased expression of TLR9 mRNA] (PMID 24273604)
- Oxygen deficiency inhibits the reaction [Chloroquine results in increased expression of TLR9 mRNA] (PMID 24273604)
- [Chloroquine co-treated with Acetylcysteine] results in decreased expression of TMEM41B mRNA (PMID 39701484)
- Chloroquine inhibits the reaction [hydroquinone results in increased expression of TNF mRNA] (PMID 35302183)
- Chloroquine inhibits the reaction [Lipopolysaccharides results in increased secretion of TNF protein] (PMID 9002011)
- [Carboplatin co-treated with Chloroquine] results in increased expression of TNFRSF10B protein (PMID 27692344)
- Chloroquine inhibits the reaction [Doxorubicin results in increased expression of TP53 protein] (PMID 22927544)
- 1,3-dihydroxy-4,4,5,5-tetramethyl-2-(4-carboxyphenyl)tetrahydroimidazole inhibits the reaction [[Chloroquine co-treated with Bortezomib] results in increased expression of TRIB3 protein] (PMID 30482226)
- Betulinic Acid inhibits the reaction [[Chloroquine co-treated with Bortezomib] results in increased expression of TRIB3 protein] (PMID 30482226)
- [Bortezomib co-treated with Chloroquine] results in increased expression of TRIB3 protein (PMID 30482226)
- Doxorubicin promotes the reaction [[Bortezomib co-treated with Chloroquine] results in increased expression of TRIB3 protein] (PMID 30482226)
- Doxorubicin promotes the reaction [Chloroquine results in increased expression of TRIB3 protein] (PMID 30482226)
- Nitroprusside promotes the reaction [[Chloroquine co-treated with Bortezomib] results in increased expression of TRIB3 protein] (PMID 30482226)
- Nitroprusside promotes the reaction [Chloroquine results in increased expression of TRIB3 protein] (PMID 30482226)
- [Chloroquine co-treated with Acetylcysteine] results in decreased expression of ULK1 mRNA (PMID 39701484)
- [Chloroquine co-treated with Acetylcysteine] results in decreased expression of VMP1 mRNA (PMID 39701484)
- Chloroquine promotes the reaction [XPO1 protein binds to YWHAQ protein] (PMID 33070465)
- Chloroquine inhibits the reaction [hydroquinone results in decreased expression of ZFP36 protein] (PMID 35302183)

Effects on cell and tissue processes:
- Chloroquine promotes the reaction [EFL1 protein affects activation of cysteine-type endopeptidase activity involved in apoptotic process], in Brain, Cell Line, Tumor (PMID 25015090)
- [Chloroquine affects regulation of cytokine production involved in immune response] which results in decreased adaptive immune response, in Serum (PMID 29772762)
- Chloroquine inhibits the reaction [[Dexamethasone co-treated with ascorbate-2-phosphate co-treated with beta-glycerophosphoric acid] results in increased alkaline phosphatase activity], in Dental Pulp, Mesenchymal Stem Cells, Cells, Cultured (PMID 23111315)
- Chloroquine inhibits the reaction [[[Dexamethasone co-treated with ascorbate-2-phosphate co-treated with beta-glycerophosphoric acid] results in increased osteoblast differentiation] which results in increased alkaline phosphatase activity], in Dental Pulp, Mesenchymal Stem Cells, Cells, Cultured (PMID 23111315)
- 6-hydroxy-2,5,7,8-tetramethylchroman-2-carboxylic acid inhibits the reaction [Chloroquine promotes the reaction [dactolisib results in increased apoptotic process]], in Brain, Cell Line, Tumor (PMID 23151917)
